hydroxymethylpyrimidine salvage (PWY-6910)

Organism: Pseudomonas aeruginosa PAO1
Source: PAMDB

Proteins:
Hydroxymethylpyrimidine/phosphomethylpyrimidine kinase (thiD, PA3975)

Metabolites:
4-amino-2-methyl-5-diphosphomethylpyrimidine; hydroxymethylpyrimidine; ATP; H+; ADP; 4-amino-2-methyl-5-phosphomethylpyrimidine